Enzyme: B3GNT3
Organism: Homo sapiens
Modification: glycosylation
Protein name: N-acetyllactosaminide beta-1,3-N-acetylglucosaminyltransferase 3

Substrates and sites (the sources may list a subunit or partner of the modifying enzyme):
- CD274: Asn192 [SIGNOR; PMID 29438695]; Asn200 [SIGNOR; PMID 29438695]